D-xylose degradation V

Organisms with evidence: Caulobacter vibrioides CB15, Haloferax volcanii, Escherichia coli str. K-12 substr. MG1655, Saccharolobus solfataricus P2, Saccharolobus solfataricus, Acinetobacter baylyi ADP1
Source: MetaCyc
The source copy stores no step order; order and directions below are inferred from shared metabolites.

Steps:
1. D-xylopyranose + NAD+ => D-xylono-1,5-lactone + NADH + H+ (EC 1.1.1.175; D-XYLOSE-1-DEHYDROGENASE-RXN)
   enzyme: D-xylose dehydrogenase, gene not recorded
   enzyme: D-xylose dehydrogenase [Caulobacter crescentus], encoded by xylB
2. D-xylono-1,5-lactone + H2O => D-xylonate + H+ (EC 3.1.1.110; RXN-12246)
   enzyme: xylono-1,5-lactonase [Caulobacter crescentus], encoded by xylC (A0A0H3C6P8)
   enzyme: xylono-1,5-lactonase [Haloferax volcanii], encoded by xylC (HVO_B0030)
3. D-xylonate => H2O + 2-dehydro-3-deoxy-D-arabinonate (EC 4.2.1.82; XYLONATE-DEHYDRATASE-RXN)
   enzyme: D-xylonate dehydratase [Escherichia coli], encoded by yagF (b0269); located in cytosol
   enzyme: D-xylonate dehydratase [Haloferax volcanii], encoded by xad (HVO_B0038A)
   enzyme: D-xylonate dehydratase [Escherichia coli], encoded by yjhG (b4297); activated by Mn2+, Mg2+; located in cytosol
   enzyme: xylonate dehydratase [Caulobacter crescentus], encoded by xylD (A0A0H3C6H6); cofactors: Mg2+, a [FeS] iron-sulfur cluster
   enzyme: D-xylonate dehydratase [Sulfolobus solfataricus], encoded by SSO26655 (Q97VG1)
4. 2-dehydro-3-deoxy-D-arabinonate => 2,5-dioxopentanoate + H2O (EC 4.2.1.141; RXN-8777)
   enzyme: 2-keto-3-deoxyxylonate dehydratase [Haloferax volcanii], encoded by HVO_B0027
   enzyme: 2-keto-3-deoxy-D-arabinonate dehydratase [Sulfolobus solfataricus], encoded by kdaD (SSO3118)
   enzyme: 2-dehydro-3-deoxy-D-arabinonate dehydratase [Caulobacter crescentus], encoded by xylX (A0A0H3C4T2)
5. 2,5-dioxopentanoate + H2O + NADP+ => 2-oxoglutarate + NADPH + 2 H+ (EC 1.2.1.26; 25-DIOXOVALERATE-DEHYDROGENASE-RXN)
   enzyme: α-ketoglutarate semialdehyde dehydrogenase [Haloferax volcanii], encoded by HVO_B0039
   enzyme: 2,5-dioxovalerate dehydrogenase [Caulobacter crescentus], encoded by xylA (A0A0H3C801)
   enzyme: 2,5-dioxopentanoate dehydrogenase [Sulfolobus solfataricus], encoded by dopDH (SSO3117)
   enzyme: α-ketoglutaric semialdehyde dehydrogenase, encoded by lhpG (Q88NF5)
   enzyme: α-ketoglutarate semialdehyde dehydrogenase [Acinetobacter sp. ADP1], encoded by ACIAD0131

Genes (15): xylB, xylC, yagF, xad, yjhG, xylD, SSO26655, HVO_B0027, kdaD, xylX, HVO_B0039, xylA, dopDH, lhpG, ACIAD0131

Identifier: PWY-8020
Synonyms: Weimberg pathway
Pathway class: D-xylose Degradation
Expected taxonomic range: Bacteria
Key reactions: 2-keto-3-deoxy-D-arabinonate dehydratase; D-xylose dehydrogenase
